# LMP014443, nuclear receptor binding SET domain protein 1 (Macaca mulatta)

Lipid-related gene in the LIPID MAPS Proteome Database (LMP014443).

Map Location: chromosome:6